MBNL1 (muscleblind-like (Drosophila))
Signalling relations curated in SPIKE. Organism: Homo sapiens.

Upstream: MYC activates (+) MBNL1 by transcription regulation. MYC putative target genes [Zeller 2006, PMID 17093053]
Interacts with: CELF1 (IP) [PMID 16946708]; HNRNPH1 (IP) [PMID 16946708]